MurR regulon
Staphylococcus saprophyticus subsp. saprophyticus ATCC 15305, RegPrecise 3

Biological process: N-acetylmuramate utilization
Effector: N-acetylmuramate-6-phosphate
Regulator family: RpiR
Regulator locus tag: SSP0593
Regulog: MurR - Staphylococcaceae
Regulator type: Transcription factor
Regulation mode: repressor
Size: 4 genes in 1 operons
Method: comparative genomics reconstruction; positions are relative to the first gene's start codon

Regulated operons:
Operon SA0184-murQ-murT-murR
  Sites: ATTTGTAATAAAATTTCATTT at -105 (score 5.3); AATTGTAATACTTTTTCATAT at -64 (score 5.6)
  SA0184 (SSP0596): Outer surface protein of unknown function, N-acetylmuramate-related
  murQ (SSP0595): N-acetylmuramic acid 6-phosphate etherase (EC 4.2.-.-)
  murT (SSP0594): predicted N-acetylmuramate PTS system, IIBC components
  murR (SSP0593): predicted N-acetylmuramate-6-phosphate-responsive transcriptional regulator, RpiR family
